PLA2G10 (Homo sapiens): relations recorded in Comparative Toxicogenomics Database

PLA2G10 is affected by (+)-catechin [PMID 24763279]; 17beta-estradiol [PMID 21185374, 31614463]; Flavonoids analog [PMID 37167442]; aflatoxin B1 [PMID 30157460]; all-trans-retinoic acid [PMID 23830798]; benzo[a]pyrene [PMID 20106945]; bis(2-chloroethyl) sulfide [PMID 25102026]; calcitriol [PMID 16002434]; cyclosporin A [PMID 20106945]; methylisothiazolinone [PMID 31629900]; permethrin [PMID 37047231]; propanal [PMID 26079696]; raloxifene hydrochloride [PMID 21185374]; silicon dioxide [PMID 25895662].